Signalling family: CX3C signalling
Organism: Homo sapiens
Source: CellChatDB v2

Ligand -> receptor pairs (+ joins subunits):
1. CX3CL1 -> CX3CR1 (secreted signaling; KEGG: hsa04060)

Ligand-side genes: CX3CL1 (Fractalkine)
Receptor genes: CX3CR1 (CX3C chemokine receptor 1)